Organism: Escherichia coli K-12
Cofactors: Cobalt, FAD, NADH, NADPH
EC: 1.17.1.2
Copies in the complex: 2

Function:
Involved in isopentenyl diphosphate biosynthetic process, mevalonate-independent pathway. Converts 1-hydroxy-2-methyl-2-(E)-butenyl 4-diphosphate into isopentenyl diphosphate (IPP) and dimethylallyl diphosphate (DMAPP). Is also involved in penicillin tolerance and control of the stringent response. Seems to directly or indirectly interact with relA to maintain it in an inactive form during normal growth.

Reactions catalysed:
1-hydroxy-2-methyl-2-(E)-butenyl 4-diphosphate + Hydrogen Ion + NADPH => Water + NADPH + Isopentenyl pyrophosphate
1-hydroxy-2-methyl-2-(E)-butenyl 4-diphosphate + Hydrogen Ion + NADPH => NADP + Water + Dimethylallylpyrophosphate
1-Hydroxy-2-methyl-2-butenyl 4-diphosphate <=> Isopentenyl diphosphate

Enzyme or complex: 1-hydroxy-2-methyl-2-(E)-butenyl 4-diphosphate reductase (4-hydroxy-3-methylbut-2-enyl diphosphate reductase, ispH, UniProt P62623)